KDM5A (lysine (K)-specific demethylase 5A)
Signalling relations curated in SPIKE. Organism: Homo sapiens.

- Upstream: MIR132 inhibits (-) KDM5A by mrna stability [Alvarez-Saavedra 2011, PMID 21118894]
- Downstream: KDM5A inhibits (-) H3 by demethylation, acting on H3C7 [Pasini 2008, PMID 18483221]
- Downstream: KDM5A activates (+) the regulation of H3K4-unmet by H3K4-met by demethylation, acting on H3K4-met [Shi 2007, PMID 17909537]
- Interacts with: RARA (IP) [PMID 11358960, 16713569]; TBP (IP) [PMID 16713569]; MYC (IP) [PMID 17311883]